Organism: Aspergillus niger (strain ATCC MYA-4892 / CBS 513.88 / FGSC A1513)

Sub-pathway: quinolinate from L-kynurenine
Step 1 of 3: Kynurenine 3-monooxygenase 1, gene bna4-1, UniProt A2Q9N7, EC 1.14.13.9
  L-kynurenine + NADPH + O2 + H(+) = 3-hydroxy-L-kynurenine + NADP(+) + H2O [RHEA:20545]
  Cofactors: FAD
  Location: Mitochondrion outer membrane
  Evidence for the pathway: by sequence model
Step 1 of 3: Kynurenine 3-monooxygenase 2, gene bna4-2, UniProt A2QMH1, EC 1.14.13.9
  L-kynurenine + NADPH + O2 + H(+) = 3-hydroxy-L-kynurenine + NADP(+) + H2O [RHEA:20545]
  Cofactors: FAD
  Location: Mitochondrion outer membrane
  Evidence for the pathway: by sequence model
Step 1 of 3: Kynurenine 3-monooxygenase 3, gene bna4-3, UniProt A2QPD9, EC 1.14.13.9
  L-kynurenine + NADPH + O2 + H(+) = 3-hydroxy-L-kynurenine + NADP(+) + H2O [RHEA:20545]
  Cofactors: FAD
  Location: Mitochondrion outer membrane
  Evidence for the pathway: by sequence model
Step 2 of 3: Kynureninase 1, gene bna5-1, UniProt A2R7T0, EC 3.7.1.3
  L-kynurenine + H2O = anthranilate + L-alanine + H(+) [RHEA:16813]
  3-hydroxy-L-kynurenine + H2O = 3-hydroxyanthranilate + L-alanine + H(+) [RHEA:25143]
  Cofactors: pyridoxal 5'-phosphate
  Location: Cytoplasm
  Function: Catalyzes the cleavage of L-kynurenine (L-Kyn) and L-3-hydroxykynurenine (L-3OHKyn) into anthranilic acid (AA) and 3-hydroxyanthranilic acid (3-OHAA), respectively.
  Evidence for the pathway: by sequence model
Step 2 of 3: Kynureninase 2, gene bna5-2, UniProt A2QJI5, EC 3.7.1.3
  L-kynurenine + H2O = anthranilate + L-alanine + H(+) [RHEA:16813]
  3-hydroxy-L-kynurenine + H2O = 3-hydroxyanthranilate + L-alanine + H(+) [RHEA:25143]
  Cofactors: pyridoxal 5'-phosphate
  Location: Cytoplasm
  Evidence for the pathway: by sequence model
Step 3 of 3: 3-hydroxyanthranilate 3,4-dioxygenase, gene bna1, UniProt A2R8S7, EC 1.13.11.6
  3-hydroxyanthranilate + O2 = (2Z,4Z)-2-amino-3-carboxymuconate 6-semialdehyde [RHEA:17953]
  Cofactors: Fe(2+)
  Location: Cytoplasm
  Function: Catalyzes the oxidative ring opening of 3-hydroxyanthranilate to 2-amino-3-carboxymuconate semialdehyde, which spontaneously cyclizes to quinolinate.
  Evidence for the pathway: by sequence model

Pathway: NAD(+) biosynthesis (cofactor biosynthesis) in Aspergillus niger (strain ATCC MYA-4892 / CBS 513.88 / FGSC A1513).
